Pathway figure: Comparative transcriptomic analysis provides insights into the molecular basis underlying pre-harvest sprouting in rice
Paper: Comparative transcriptomic analysis provides insights into the molecular basis underlying pre-harvest sprouting in rice. Dong Liu, et al. BMC Genomics. 2022;23:771. PMC9701047, F6
Possible Homo sapiens genes, matched automatically to the figure's text: GAPDH, CS, DLST

Caption: Heatmap diagram showing the DEGs involved in carbon metabolism (associated with energy production) in JXZ and MXXZ under control and high humidity conditions. The glycolysis/gluconeogenesis pathway connected by black straight arrow lines and citrate cycle (TCA cycle) pathway shown by the loop diagram. DEGs were analysed in two comparisons, JXZ-T vs. JXZ-C (JXZ) and MXXZ-T vs. MXXZ-C (MXXZ). "JXZ-C," "JXZ-T," "MXXZ-C," and "MXXZ-T" indicate the control (C) and PHS-induced (T) samples of the JXZ and MXXZ varieties, respectively. The colour gradient shows the relative expression levels of DEGs from low (blue indicates downregulation) to high (red indicates upregulation). The numerical values of the blue-to-red gradient bar represent the log2 fold change in expression for the high humidity treatment relative to the control
